EC 2.7.8.7: holo-[acyl-carrier-protein] synthase (BRENDA) (part 5 of 5)

Beld, J.; Sonnenschein, E.C.; Vickery, C.R.; Noel, J.P.; Burkart, M.D. The phosphopantetheinyl transferases: catalysis of a post-translational modification crucial for life (2014), Nat. Prod. Rep., 31, 61-108.
Organisms: Bacillus anthracis, Bacillus licheniformis, Brevibacillus brevis, Bacillus subtilis, Bacillus subtilis 168, Burkholderia cenocepacia, Burkholderia pseudomallei, Burkholderia pseudomallei K96243, Escherichia coli, Mycobacterium tuberculosis, Mycobacterium tuberculosis H37Rv, Pseudomonas aeruginosa, Pseudomonas aeruginosa DSM 22644, Serratia marcescens, Serratia marcescens Db11, Streptomyces coelicolor, Streptomyces coelicolor ATCC BAA-471, Vibrio anguillarum, Vibrio anguillarum ATCC 68554, Vibrio cholerae, Xanthomonas albilineans, Xanthomonas albilineans GPE PC73, Yersinia pestis
Function: physiological function (PPTases posttranslationally modify modular and iterative synthases acting in a processive fashion, namely fatty acid synthases, polyketide synthases, and non-ribosomal peptide syntethases. The central component of these chain elongating synthases is non-catalytic and either a translationally linked domain of a larger polypeptide chain or an independently translated protein. Regardless, this protein component is referred to as a carrier protein, or alternatively a thiolation domain. The CP tethers the growing intermediates on a 4'-phosphopantetheine (PPant) arm of 20 A through a reactive thioester linkage. PPants are thought of as prosthetic arms on which all substrates and intermediates of these pathways are covalently yet transiently held during the orderly progression of enzymatic modifications to the extending chain. PPTases mediate the transfer and covalent attachment of PPant arms from coenzyme A (CoA) to conserved serine residues of the carrier protein domain through phosphoester bonds. These essential posttranslation protein modifications convert inactive apo-synthases to active holo-synthases. Mechanistically distinct classes of enzymes have been identified that require PPant arms for biosynthetic catalysis. These include enzymes involved in the biosynthesis of lipid A, D-alanyllipoteichoic acid, lipo-chitin nodulation factor, beta-alanine-dopamine conjugates, carboxylic acid reductions, and dehydrogenation of alpha-aminoadipate semialdehyde (lysine biosynthesis) and 10-formyl-tetrahydrofolate. Essential enzymatic role of PPTases in general fatty acid biosynthesis. Enzyme Gsp plays a role in gramicidin S biosynthesis) [Brevibacillus brevis]; physiological function (PPTases posttranslationally modify modular and iterative synthases acting in a processive fashion, namely fatty acid synthases, polyketide synthases, and non-ribosomal peptide syntethases. The central component of these chain elongating synthases is non-catalytic and either a translationally linked domain of a larger polypeptide chain or an independently translated protein. Regardless, this protein component is referred to as a carrier protein, or alternatively a thiolation domain. The CP tethers the growing intermediates on a 4'-phosphopantetheine (PPant) arm of 20 A through a reactive thioester linkage. PPants are thought of as prosthetic arms on which all substrates and intermediates of these pathways are covalently yet transiently held during the orderly progression of enzymatic modifications to the extending chain. PPTases mediate the transfer and covalent attachment of PPant arms from coenzyme A (CoA) to conserved serine residues of the carrier protein domain through phosphoester bonds. These essential posttranslation protein modifications convert inactive apo-synthases to active holo-synthases. Mechanistically distinct classes of enzymes have been identified that require PPant arms for biosynthetic catalysis. These include enzymes involved in the biosynthesis of lipid A, D-alanyllipoteichoic acid, lipo-chitin nodulation factor, beta-alanine-dopamine conjugates, carboxylic acid reductions, and dehydrogenation of alpha-aminoadipate semialdehyde (lysine biosynthesis) and 10-formyl-tetrahydrofolate. The PPTase ClbA can activate both siderophore and genotoxin biosynthesis) [Escherichia coli]; physiological function (some Vibrio anguillarum strains produce the siderophore vanchrobactin utilizing the NRPS VabF. VabD is the dedicated PPTase used for 4'-phosphopantetheinylation of VabF. Vibrio anguillarum strains also contain a second, more dominant, siderophore anguibactin, located on the pJM1 plasmid. Anguibactin is also synthesized by an NRPS and requires the PPTase AngD. Both VabD and AngD can complement one another, but since anguibactin is the more potent siderophore, some strains have lost the vanchrobactin biosynthesis pathway) [Vibrio anguillarum]; physiological function (Streptomyces coelicolor contains 25 biosynthetic secondary metabolite clusters that produce natural products, including actinorhodin, coelichelin, coelibactin, TW95a, EPA, methylenomycin (encoded on a giant linear plasmid), prodiginines and the antibiotic CDA. All of these natural products are produced by synthases that require phoshopantetheinylation by an AcpS-type PPTase, which shows a high level of permissiveness for CoA substrates as well as carrier proteins. For example, type I mammalian FAS, type I fungal PKS, and several type II bacterial ACPs are efficiently phosphopantetheinylated. The genome of Streptomyces coelicolor contains two other PPTases: RedU, which is a dedicated PPTase for undecylprodigiosin biosynthesis, and SCO6673 required for CDA biosynthesis. Both RedU and SCO6673 have specific carrier protein targets, whereas ScAcpS shows broad activity. The crystal structure of ScAcpS shows the structural basis for relaxed substrate selection) [Streptomyces coelicolor]
Function: physiological function (Streptomyces coelicolor contains 25 biosynthetic secondary metabolite clusters that produce natural products, including actinorhodin, coelichelin, coelibactin, TW95a, EPA, methylenomycin (encoded on a giant linear plasmid), prodiginines and the antibiotic CDA. All of these natural products are produced by synthases that require phoshopantetheinylation by an AcpS-type PPTase, which shows a high level of permissiveness for CoA substrates as well as carrier proteins. For example, type I mammalian FAS, type I fungal PKS, and several type II bacterial ACPs are efficiently phosphopantetheinylated. The genome of Streptomyces coelicolor contains two other PPTases: RedU, which is a dedicated PPTase for undecylprodigiosin biosynthesis, and SCO6673 required for CDA biosynthesis. Both RedU and SCO6673 have specific carrier protein targets, whereas ScAcpS shows broad activity. The crystal structure of ScAcpS shows the structural basis for relaxed substrate selection. In Streptomyces coelicolor, which also produces prodiginine, the PPTase RedU is responsible for 4'-phosphopantetheinylation of RedO but not for the other PCP and ACP domains) [Streptomyces coelicolor]; physiological function (the biosyntheses of the red pigment prodigiosin and the surfactant serrawettin W1 in Serratia marcescens depend on the presence of the PPTase PswP. Serratia species appear to employ two PPTases, one to activate the PCP of PigG and one to activate the ACPs of PigH. Besides PswP, PigL also is a PPTase. Two Sfp/EntD-type PPTases are identified, encoded by genes SMA4147 and SMA2452) [Serratia marcescens]; physiological function (the enzyme is essential. Two siderophores, pyoverdin and pyochelin, are produced by NRPSs and associated with the virulence of these bacteria. Pyoverdine biosynthesis requires phoshopantetheinylation of PvdD, PvdI and PvdJ and pyochelin biosynthesis requires activation of PchE and PchF. PaPcpS acts on FAS, PKS and NRPS acyl carrier proteins, but the PPTase is optimized for primary metabolism, since its activity drops 30-fold for ACPs or PCPs from secondary metabolism in vitro) [Pseudomonas aeruginosa]; physiological function (the enzyme PptT is the PPTase for the mycobactin synthase. Siderophores in Mycobacterium tuberculosis are peptide-based and fall into two categories, the water-soluble exochelins and the membrane-associated mycobactins. siderophore or other natural product production is regulated by the activity of the PPTase. PptT is necessary for in vitro growth of mycobacteria, but mycobacteria require enzymes in vitro that are not always required in vivo. PPTases posttranslationally modify modular and iterative synthases acting in a processive fashion, namely fatty acid synthases, polyketide synthases, and non-ribosomal peptide syntethases. The central component of these chain elongating synthases is non-catalytic and either a translationally linked domain of a larger polypeptide chain or an independently translated protein. Regardless, this protein component is referred to as a carrier protein, or alternatively a thiolation domain. The CP tethers the growing intermediates on a 4'-phosphopantetheine (PPant) arm of 20 A through a reactive thioester linkage. PPants are thought of as prosthetic arms on which all substrates and intermediates of these pathways are covalently yet transiently held during the orderly progression of enzymatic modifications to the extending chain. PPTases mediate the transfer and covalent attachment of PPant arms from coenzyme A (CoA) to conserved serine residues of the carrier protein domain through phosphoester bonds. These essential posttranslation protein modifications convert inactive apo-synthases to active holo-synthases. Mechanistically distinct classes of enzymes have been identified that require PPant arms for biosynthetic catalysis. These include enzymes involved in the biosynthesis of lipid A, D-alanyllipoteichoic acid, lipo-chitin nodulation factor, beta-alanine-dopamine conjugates, carboxylic acid reductions, and dehydrogenation of alpha-aminoadipate semialdehyde (lysine biosynthesis) and 10-formyl-tetrahydrofolate. Essential enzymatic role of PPTases in general fatty acid biosynthesis. AcpSs are primarily used for post-translational modification and activation of the carrier proteins of FASs (primary metabolism) across a diversity of organisms making them the most commonly found PPTase. Mycolic acid, mycobactin, polyketide-derived lipids, fatty acids, siderophores and some yet to be discovered natural products all depend on PPTase activity for biosynthesis) [Mycobacterium tuberculosis]
Function: physiological function (the PobA PPTase efficiently functionally complements an Escherichia coli entD mutant) [Burkholderia cenocepacia]; physiological function (the PPTase XabA is essential for albicidin production) [Xanthomonas albilineans]; physiological function (Vibrio cholerae is a bacterial pathogen that biosynthesizes a unique siderophore, vibriobactin, using biosynthetic machinery similar to enterobactin synthase. Both VibB and VibF are phosphopantetheinylated by the PPTase VibD) [Vibrio cholerae]
Expression: up-regulated (the enzyme is upregulated during infection of the human host) [Burkholderia pseudomallei]
Variants: construction of a conditional pptT mutant in Mycobacterium tuberculosis strain H37Rv showing retarded growth and persistence. Construction of mutants in which the PPTase gene is controlled by a tetracycline promoter, for conditional regulation of the PptT expression [Mycobacterium tuberculosis]
Subunits: homodimer (Sfp exists as a pseudo-homodimer of about 240 aa, resembling two AcpS monomers with one active site at the pseudo-dimer interface, and possesses a much broader substrate acceptance) [Brevibacillus brevis, Escherichia coli, Bacillus subtilis]; homotrimer (3 * 28000, AcpS has a quaternary structure with active sites shared across each homotypic interface) [Streptomyces coelicolor, Escherichia coli]
Molecular weight: 28000 Da [Streptomyces coelicolor, Escherichia coli]
pH range: the MtAcpS enzyme protein undergoes conformational changes at pHs below pH 6.5, with results in decreases in AcpS activity [Mycobacterium tuberculosis]
Cloning: gene bli, functional recombinant expression in Escherichia coli [Bacillus licheniformis]; gene BPSS2266 [Burkholderia pseudomallei]; gene clbA, in family II PPTases, the genes encoding the PPTase often reside in close proximity to, or part of, a synthase operon [Escherichia coli]; gene entD, in family II PPTases, the genes encoding the PPTase often reside in close proximity to, or part of, a synthase operon [Escherichia coli]; gene gsp [Brevibacillus brevis]; gene pobA [Burkholderia cenocepacia]; gene sfp, in family II PPTases, the genes encoding the PPTase often reside in close proximity to, or part of, a synthase operon [Escherichia coli]; gene XALc_0101, DNA and amino acid sequence determination and analysis, the Xab gene cluster is expressed on two plasmids in Xanthomonas axonopodis pv. vesicatoria, and showa a 6fold increased yield of the antibiotic albicidin [Xanthomonas albilineans]; genes PswP, SMA4147, and SMA2452 [Serratia marcescens]; genes sfp or entD, in family II PPTases, the genes encoding the PPTase often reside in close proximity to, or part of, a synthase operon [Bacillus subtilis]
Application: synthesis (the broad specificity of the single PPTase present in Pseudomonas can be used to 4'-phosphopantetheinylate various carrier proteins) [Pseudomonas aeruginosa]
Names used: 4'-phosphopantetheinyl transferase [Brevibacillus brevis, Bacillus licheniformis, Streptomyces coelicolor, Bacillus anthracis, Escherichia coli, Bacillus subtilis, Burkholderia cenocepacia, Mycobacterium tuberculosis, Yersinia pestis, Serratia marcescens, Vibrio anguillarum, Vibrio cholerae, Pseudomonas aeruginosa, Xanthomonas albilineans]; AcpS [Escherichia coli, Streptomyces coelicolor]; Bli [Bacillus licheniformis]; BPSS2266 [Burkholderia pseudomallei]; ClbA [Escherichia coli]; dpj [Escherichia coli]; EntD [Bacillus subtilis, Escherichia coli]; gsp [Brevibacillus brevis]; holo-ACP synthase [Streptomyces coelicolor, Escherichia coli]; holo-acyl carrier protein synthase [Bacillus licheniformis, Streptomyces coelicolor, Bacillus anthracis, Escherichia coli, Mycobacterium tuberculosis, Yersinia pestis, Serratia marcescens, Vibrio anguillarum, Vibrio cholerae, Pseudomonas aeruginosa, Xanthomonas albilineans]; MtAcpS [Mycobacterium tuberculosis]; PaPcpS [Pseudomonas aeruginosa]; PcpS [Pseudomonas aeruginosa]; pcpS PA1165 (gene name, UniProt) [Pseudomonas aeruginosa]; phosphopantetheinyl transferase [Brevibacillus brevis, Bacillus licheniformis, Streptomyces coelicolor, Bacillus anthracis, Escherichia coli, Bacillus subtilis, Burkholderia cenocepacia, Mycobacterium tuberculosis, Yersinia pestis, Serratia marcescens, Vibrio anguillarum, Vibrio cholerae, Pseudomonas aeruginosa, Xanthomonas albilineans]; PobA [Burkholderia cenocepacia]; PPTase [Brevibacillus brevis, Bacillus licheniformis, Streptomyces coelicolor, Bacillus anthracis, Escherichia coli, Bacillus subtilis, Burkholderia cenocepacia, Mycobacterium tuberculosis, Yersinia pestis, Serratia marcescens, Vibrio anguillarum, Vibrio cholerae, Pseudomonas aeruginosa, Xanthomonas albilineans]; PptT [Mycobacterium tuberculosis]; PswP [Serratia marcescens]; redU [Streptomyces coelicolor]; SCO6673 [Streptomyces coelicolor]; Sfp [Brevibacillus brevis, Escherichia coli, Bacillus subtilis]; Sfp-type PPTase [Pseudomonas aeruginosa]; surfactin phosphopantetheinyl transferase [Brevibacillus brevis, Escherichia coli, Bacillus subtilis]; VabD [Vibrio anguillarum]; VibD [Vibrio cholerae]; XabA [Xanthomonas albilineans]; XALc_0101 [Xanthomonas albilineans]; YbtD [Yersinia pestis]

Guan, X.; Chen, H.; Abramson, A.; Man, H.; Wu, J.; Yu, O.; Nikolau, B.J. A phosphopantetheinyl transferase that is essential for mitochondrial fatty acid biosynthesis (2015), Plant J., 84, 718-732.
Organisms: Arabidopsis thaliana
Protein: At2g02770 (F4IRA7), PPT (Q8VYK1)
Natural substrates and products: CoA-[4'-phosphopantetheine] + apo-[acyl-carrier protein] -> adenosine 3',5'-bisphosphate + holo-[acyl-carrier protein] (the mitochondrial enzyme catalyzes the phosphopantetheinylation and thus activation of mitochondrial acyl carrier protein (mtACP) of mitochondrial fatty acid synthase (mtFAS))
Substrates and products: CoA-[4'-phosphopantetheine] + apo-[acyl-carrier protein] -> adenosine 3',5'-bisphosphate + holo-[acyl-carrier protein]; analysis of enzyme activities with three recombinant apo-mtACP isoforms, i.e. mtACP1 (AT2G44620), mtACP2 (AT1G65290) and mtACP3 (AT5G47630), overview
Function: evolution (phylogenetic analyses of plant PPT/PPT-like homologues, overview); malfunction (a T-DNA-tagged null mutant mtppt-1 allele shows an embryo-lethal phenotype. Arabidopsis thaliana RNAi transgenic lines with reduced mtPPT expression display typical phenotypes associated with a deficiency in the mtFAS system, namely miniaturized plant morphology, slow growth, reduced lipoylation of mitochondrial proteins, and the hyperaccumulation of photorespiratory intermediates, glycine and glycolate. the seeds in the mtppt-1 mutant plants failed to develop normally. These morphological and metabolic alterations are reversed when these plants are grown in a non-photorespiratory condition (i.e. 1% CO2 atmosphere), because they are a consequence of a deficiency in photorespiration due to the reduced lipoylation of the photorespiratory glycine decarboxylase. Phenotypes, detailed overview); physiological function (the mitochondrial enzyme catalyzes the phosphopantetheinylation and thus activation of mitochondrial acyl carrier protein (mtACP) of mitochondrial fatty acid synthase (mtFAS). A crucial role of mtPPT for embryogenesis. MtPPT contributes to mtFAS and photorespiration)
Localisation: mitochondrion (the mitochondrial localization of the AT3G11470-encoded proteins is validated by the ability of their N-terminal 80-residue leader sequence to guide a chimeric GFP protein to this organelle)
Source tissue: flower (highest expression of mtPPT); root; rosette leaf; silique
Variants: a T-DNA-tagged mutant allele (SALK_152625C) of AT2G02770 was identified in which the insertion resides in the COP1 interacting protein domain; generation of mtPPT enzyme mutant plants, phenotype, overview
Subunits: the protein structure model fuses an N-terminal COP1 interacting protein domain with a C-terminal Sfp-like PPT domain. The PPT domain of the predicted AT2G02770 protein shares 73% similarity and 67% identity with the mtPPT protein encoded by splicing variant AT3G11470.1
Cloning: gene AT2G02770, a pseudogene, DNA and amino acid sequence determination and analysis, gene modeling; gene AT3G11470, encoding the mitchondrial isozyme, has three splicing variants AT3G11470.1, AT3G11470.2, and AT3G11470.3, which are the result of alternative slicing that occurs in removing the second intron, DNA and amino acid sequence determination and analysis. The AT3G11470.3 protein is inactive. Quantitative RT-PCR expression analysis
Names used: AT2G02770; mitochondrial phosphopantetheinyl transferase; mtPPT; phosphopantetheinyl transferase; PPTase

Contreras-Cornejo, H.; Macias-Rodriguez, L.; Herrera-Estrella, A.; Lopez-Bucio, J. The 4-phosphopantetheinyl transferase of Trichoderma virens plays a role in plant protection against Botrytis cinerea through volatile organic compound emission (2014), Plant Soil, 379, 261-274.
Organisms: Trichoderma virens
Protein: TRIVIDRAFT_48659 (G9MYY8), TRIVIDRAFT_194983 (G9N7J4) (TRIVIDRAFT_48659 (G9MYY8): strain Gv29-8, gene TRIVIDRAFT_48659; i.e. Hypocrea virens; TRIVIDRAFT_194983 (G9N7J4): strain Gv29-8, gene TRIVIDRAFT_194983; i.e. Hypocrea virens)
Function: malfunction (the enzyme mutant plants produce no elicitor hydrocarbon terpenes and are not protected against necrotrophic pathogen Botrytis cinerea); physiological function (Trichoderma virens volatile organic compounds elicit both development and defense programs and enzyme PPT1 plays an important role in biosynthesis of terpenes (including the sesquiterpenes beta-caryophyllene, (-)-beta-elemene, germacrene D, Tau-cadinene, delta-cadinene, alpha-amorphene, and Tau-selinene and the monoterpenes beta-myrcene, trans-beta-ocimene, and cis-beta-ocimene) and plant protection against Botrytis cinerea, overview)
Source tissue: root; seedling
Names used: 4-phosphopantetheinyl transferase 1; TvPPT1

Dobb, K.S.; Kaye, S.J.; Beckmann, N.; Thain, J.L.; Stateva, L.; Birch, M.; Oliver, J.D. Characterisation of the Candida albicans phosphopantetheinyl transferase Ppt2 as a potential antifungal drug target (2015), PLoS ONE, 10, e0143770.
Organisms: Candida albicans
Protein: PPT2 (Q5APF3) (strain ATCC MYA-2876)
Natural substrates and products: CoA-[4'-phosphopantetheine] + apo-[acyl-carrier protein] -> adenosine 3',5'-bisphosphate + holo-[acyl-carrier protein]
Substrates and products: CoA-[4'-phosphopantetheine] + apo-[acyl-carrier protein] -> adenosine 3',5'-bisphosphate + holo-[acyl-carrier protein] (catalytic activity of Ppt2 as a phosphopantetheinyl transferase and the acyl carrier protein Acp1 as a substrate, Acp12 is no substrate. The terminal thiol group of the 4'PPT is the site at which elongation occurs via thioester linkages and attachments are covalently linked)
Metals and ions: Mg2+ (dependent on)
Function: physiological function (The 4'-phosphopantetheine (4'PPT) portion of coenzyme A (CoA) is an essential group for many carrier proteins and enzymes. Addition of this group is required for the correct function of polyketide synthase (PKS), non-ribosomal peptide synthetase and fatty acid synthase. The 4'PPT group is transferred to a highly conserved serine motif in the acceptor protein in a magnesium dependent reaction by phosphopantetheinyl transferases (PPTases). Gene PPT2 encoding a phosphopantetheinyl transferase and is essential for growth in Candida albicans)
Variants: cloning of PPT2 promoter replacement construct and a deletion construct from strain SN76, by placing one allele under the control of the regulatable MET3 promoter, and deleting the remaining allele. Phenotypes of the heterozygous and the conditional null mutant, overview
pH optimum: 7.5 (assay at)
Temperature optimum: 22 °C (assay at room temperature)
Cloning: gene PPT2, DNA and amino acid sequence determination and analysis, recombinant expression of tagged wild-type and mutant enzymes in Escherichia coli strain BL21 (DE3)
Purification: recombinant tagged wild-type and mutant enzymes from Escherichia coli strain BL21 (DE3) by immobilized metal affinity chromatography
Application: drug development (the enzyme is a broad-spectrum target for design of antifungal drugs)
Names used: C1_09480W; phosphopantetheinyl transferase; PPT2; Ppt2p; PPTase

Wang, Y.Y.; Zhang, X.S.; Luo, H.D.; Ren, N.N.; Jiang, X.H.; Jiang, H.; Li, Y.Q. Characterization of discrete phosphopantetheinyl transferases in Streptomyces tsukubaensis L19 unveils a complicate phosphopantetheinylation network (2016), Sci. Rep., 6, 24255.
Organisms: Streptomyces tsukubensis, Streptomyces tsukubensis L19
Protein: A0A0X8EK72, A0A0Y0S258, A0A0Y0SAB4, A0A109R3N8, acpS (I2N4F3) (A0A0X8EK72: isolated from Yunnan, China; A0A0Y0S258: isolated from Yunnan, China; A0A0Y0SAB4: isolated from Yunnan, China; A0A109R3N8: isolated from Yunnan, China; acpS (I2N4F3): isolated from Yunnan, China) [Streptomyces tsukubensis, Streptomyces tsukubensis L19]
Natural substrates and products: CoA-[4'-phosphopantetheine] + apo-[acyl-carrier protein] -> adenosine 3',5'-bisphosphate + holo-[acyl-carrier protein] [Streptomyces tsukubensis, Streptomyces tsukubensis L19]
Substrates and products: substrate specificities of isozymes with different ACPs: stw ACP, an ACP in a type II PKS, is phosphopantetheinylated by three PPTases FKPPT1, FKPPT3, and FKACPS. sts FAS ACP, the ACP in fatty acid synthase (FAS), is phosphopantetheinylated by three PPTases FKPPT2, FKPPT3, and FKACPS. TcsA-ACP, an ACP involved in FK506 biosynthesis, is phosphopantetheinylated by two PPTases FKPPT3 and FKACPS. FkbPPCP, an PCP involved in FK506 biosynthesis, is phosphopantetheinylated by all of these five PPTases FKPPT1-4 and FKACPS [Streptomyces tsukubensis, Streptomyces tsukubensis L19]
Function: evolution (PPTases can be classified into three groups according to their structures. A group I PPTase, also named as an ACPS-type PPTase, consists of three identical peptide subunits with about 120 amino acid residues in each subunit. A group II PPTase, also named as a Sfp-type PPTase, consists of one peptide which is about twice the size of one group I PPTase subunit. A group III PPTase exists as a domain of a FAS or a PKS. FKPPT1, FKPPT2, FKPPT3, FKPPT4 contains three conserved motifs, PRWP, GID and FSAKESVYK, found in the Sfp-type PPTase motifs P1, P2 and P3, while FKACPS contains just last two conserved motifs found in ACPS-type PPTase. Thus, FKPPT1, FKPPT2, FKPPT3, and FKPPT4 belong to the Sfp-type PPTase group, and FKACPS belongs to the ACPS-type PPTase group, respectively) [Streptomyces tsukubensis]; malfunction (inactivation of FKPPT1 or FKPPT3 decreases the FK506 yield in Streptomyces tsukubaensis strain L19) [Streptomyces tsukubensis]; malfunction (inactivation of FKPPT1 or FKPPT3 decreases the FK506 yield in Streptomyces tsukubaensis strain L19, and overexpression of FKPPT3 increases the FK506 production) [Streptomyces tsukubensis]; physiological function (phosphopantetheinyl transferases (PPTases) catalyze the phosphopantetheinylation of acyl carrier proteins (ACPs) in polyketide synthases (PKSs), peptidyl carrier proteins (PCPs) in nonribosomal peptide synthetases (NRPSs), and ACPs in fatty acid synthases (FASs) from inactive apo-forms into active holo-form. PPTases are essential to both primary metabolisms and secondary metabolisms. Phosphopantetheinylation of the ACP/PCP is involved in FK506 biosynthesis, FK506 (tacrolimus) is a clinical immunosuppressant widely used after allogeneic kidney, liver, and heart transplantations) [Streptomyces tsukubensis]
Cloning: DNA and amino acid sequence determination and analysis, recombinant expression of tagged isozyme in Escherichia coli [Streptomyces tsukubensis]; gene acpS, DNA and amino acid sequence determination and analysis, recombinant expression of tagged isozyme in Escherichia coli [Streptomyces tsukubensis]
Purification: recombinant tagged isozyme from Escherichia coli by affinity chromatography [Streptomyces tsukubensis]
Names used: FKACPS [Streptomyces tsukubensis]; FKPPT1 [Streptomyces tsukubensis]; FKPPT2 [Streptomyces tsukubensis]; FKPPT3 [Streptomyces tsukubensis]; FKPPT4 [Streptomyces tsukubensis]; phosphopantetheinyl transferase [Streptomyces tsukubensis]; PPTase [Streptomyces tsukubensis]

Ma, J.C.; Wu, Y.Q.; Cao, D.; Zhang, W.B.; Wang, H.H. Only acyl carrier protein 1 (AcpP1) functions in Pseudomonas aeruginosa fatty acid synthesis (2017), Front. Microbiol., 8, 2186 .
Organisms: Pseudomonas aeruginosa
Protein: pcpS (Q9I4H2)
Substrates and products: CoA + apo-[peptidyl-carrier protein 1] -> adenosine 3',5'-bisphosphate + holo-[peptidyl-carrier protein]; CoA + apo-[peptidyl-carrier protein 2] -> adenosine 3',5'-bisphosphate + holo-[peptidyl-carrier protein]; CoA + apo-[peptidyl-carrier protein 3] -> adenosine 3',5'-bisphosphate + holo-[peptidyl-carrier protein]
Function: physiological function (Pseudomonas aeruginosa acyl carrier proteins, AcpP1, AcpP2, and AcpP3, are successfully phosphopantetheinylated by PcpS, while only AcpP1 can be used as a substrate for the synthesis of fatty acids in cell free extracts in vitro)
Names used: PA1165; PcpS

Hitschler, J.; Boles, E. De novo production of aromatic m-cresol in Saccharomyces cerevisiae mediated by heterologous polyketide synthases combined with a 6-methylsalicylic acid decarboxylase (2019), Metab. Eng. Commun., 9, e00093 .
Organisms: Aspergillus nidulans
Protein: npgA (G5EB87)
Application: biotechnology (biotechnological de novo production of m-cresol from sugar in complex yeast extract-peptone medium with the yeast Saccharomyces cerevisiae. A heterologous pathway based on the decarboxylation of the polyketide 6-methylsalicylic acid is introduced into a CEN.PK yeast strain. Overexpression of codon-optimized 6-methylsalicylic acid synthase from Penicillium patulum together with activating phosphopantetheinyl transferase npgA from Aspergillus nidulans results in up to 367 mg/l 6-methylsalicylic acid production. Additional genomic integration of the genes have a strongly promoting effect and 6-methylsalicylic acid titers reach more than 2 g/l. Simultaneous expression of 6-methylsalicylic acid decarboxylase patG from Aspergillus clavatus leads to the complete conversion of 6-methylsalicylic acid and production of up to 589 mg/L m-cresol); synthesis (biotechnological de novo production of m-cresol from sugar in complex yeast extract-peptone medium with the yeast Saccharomyces cerevisiae. A heterologous pathway based on the decarboxylation of the polyketide 6-methylsalicylic acid is introduced into a CEN.PK yeast strain. Overexpression of codon-optimized 6-methylsalicylic acid synthase from Penicillium patulum together with activating phosphopantetheinyl transferase npgA from Aspergillus nidulans results in up to 367 mg/l 6-methylsalicylic acid production. Additional genomic integration of the genes have a strongly promoting effect and 6-methylsalicylic acid titers reach more than 2 g/l. Simultaneous expression of 6-methylsalicylic acid decarboxylase patG from Aspergillus clavatus leads to the complete conversion of 6-methylsalicylic acid and production of up to 589 mg/L m-cresol)
Names used: NpgA; phosphopantetheinyl transferase

Lauciello, L.; Lack, G.; Scapozza, L.; Perozzo, R. A high yield optimized method for the production of acylated ACPs enabling the analysis of enzymes involved in P. falciparum fatty acid biosynthesis (2016), Biochem. Biophys. Rep., 8, 310-317 .
Organisms: Escherichia coli
Protein: acpS (P24224)
Substrates and products: 3-hydroxybutanoyl-CoA + apo-[acyl-carrier protein] -> CoA + 3-hydroxybutanoyl-[acyl-carrier protein] (substrate Plasmodium falciparum apo-[acyl-carrier protein]); acetoacetyl-CoA + apo-[acyl-carrier protein] -> CoA + acetoacetyl-[acyl-carrier protein] (substrate Plasmodium falciparum apo-[acyl-carrier protein]); butanoyl-CoA + apo-[acyl-carrier protein] -> CoA + butanoyl-[acyl-carrier protein] (substrate Plasmodium falciparum apo-[acyl-carrier protein]); crotonyl-CoA + apo-[acyl-carrier protein] -> CoA + crotonyl-[acyl-carrier protein] (substrate Plasmodium falciparum apo-[acyl-carrier protein]); dodecanoyl-CoA + apo-[acyl-carrier protein] -> CoA + dodecanoyl-[acyl-carrier protein] (substrate Plasmodium falciparum apo-[acyl-carrier protein]); lauroyl-CoA + apo-[acyl-carrier protein] -> CoA + lauroyl-[acyl-carrier protein] (substrate Plasmodium falciparum apo-[acyl-carrier protein]); malonyl-CoA + apo-[acyl-carrier protein] -> CoA + malonyl-[acyl-carrier protein] (substrate Plasmodium falciparum apo-[acyl-carrier protein]); ACPS accepts very efficiently acyl-CoAs with chain lengths up to C16, and with decreasing activity also longer chains (C18 to C20); myristoyl-CoA + apo-[acyl-carrier protein] -> CoA + myristoyl-[acyl-carrier protein] (substrate Plasmodium falciparum apo-[acyl-carrier protein]); palmitoyl-CoA + apo-[acyl-carrier protein] -> CoA + palmitoyl-[acyl-carrier protein] (substrate Plasmodium falciparum apo-[acyl-carrier protein])
Names used: AcpS

Sonnenschein, E.; Pu, Y.; Beld, J.; Burkart, M. Phosphopantetheinylation in the green microalgae Chlamydomonas reinhardtii (2016), J. Appl. Phycol., 28, 3259-3267 .
Organisms: Chlamydomonas reinhardtii
Protein: A8HPQ6, A8I7F7 (A8HPQ6: isoform PptC2; A8I7F7: isoform PptC1)
Substrates and products: CoA-[4'-phosphopantetheine] + apo-[acyl-carrier protein] -> adenosine 3',5'-bisphosphate + holo-[acyl-carrier protein] (enzyme recognizes the apo-[acyl-carrier protein] from Clamydomonas reinhardtii and weakly that of Escherichia coli); CoA-[4'-phosphopantetheine] + apo-[acyl-carrier protein] -> adenosine 3',5'-bisphosphate + holo-[acyl-carrier protein] (enzyme recognizes the apo-[acyl-carrier protein] from Clamydomonas reinhardtii, Escherichia coli and actinorhodin ACP)
Metals and ions: Mg2+
pH optimum: 7.5
Cloning: expression in Escherichia coli
Names used: CHLREDRAFT_142838; CHLREDRAFT_205611; PptC1; PptC2